Selenocysteinyl-tRNA(Sec) biosynthesis in Prochlorococcus marinus subsp. pastoris (strain CCMP1986 / NIES-2087 / MED4)

Class: Aminoacyl-tRNA biosynthesis

Sub-pathway: L-seryl-tRNA(Sec) from L-serine and tRNA(Sec)
Step 1 of 1: Serine--tRNA ligase, gene serS (PMM1188), UniProt Q7V0R7, EC 6.1.1.11
  tRNA(Ser) + L-serine + ATP = L-seryl-tRNA(Ser) + AMP + diphosphate + H(+) [RHEA:12292]
  tRNA(Sec) + L-serine + ATP = L-seryl-tRNA(Sec) + AMP + diphosphate + H(+) [RHEA:42580]
  Location: Cytoplasm
  Evidence for the pathway: by sequence model
